RHEA:71947: N-acetyl-L-aspartate(out) + 3 Na(+)(out) = N-acetyl-L-aspartate(in) + 3 Na(+)(in)

Participants:
- N-acetyl-L-aspartate [N-acetyl-L-aspartate(2−)] (outside): CHEBI:16953; formula C6H7NO5, charge -2; SMILES CC(=O)N[C@@H](CC(=O)[O-])C(=O)[O-]
- 3 x Na(+) [sodium(1+)] (outside): CHEBI:29101; formula Na, charge 1; SMILES [Na+]
- N-acetyl-L-aspartate [N-acetyl-L-aspartate(2−)] (inside): CHEBI:16953; formula C6H7NO5, charge -2; SMILES CC(=O)N[C@@H](CC(=O)[O-])C(=O)[O-]
- 3 x Na(+) [sodium(1+)] (inside): CHEBI:29101; formula Na, charge 1; SMILES [Na+]
Reaction SMILES (left to right): CC(=O)N[C@@H](CC(=O)[O-])C(=O)[O-].[Na+].[Na+].[Na+]>>CC(=O)N[C@@H](CC(=O)[O-])C(=O)[O-].[Na+].[Na+].[Na+]
Status: approved, transport across a membrane, chemically balanced.

Enzymes curated in Swiss-Prot (3 proteins, 3 organisms):
- Homo sapiens (Human): SLC13A3, Na(+)/dicarboxylate cotransporter 3 (Q8WWT9; experimental; PMID:10992006, PMID:30635937)
- Mus musculus (Mouse): Slc13a3, Na(+)/dicarboxylate cotransporter 3 (Q91Y63; by similarity)
- Rattus norvegicus (Rat): Slc13a3, Na(+)/dicarboxylate cotransporter 3 (Q9Z0Z5; curator inference; PMID:10992006)

Literature: PMID:10992006
